rarab (ZFIN:ZDB-GENE-980526-72)
GO-CAM causal activity model. Organism: Danio rerio.

Annotated activities:
- rarab acts causally upstream of or within midbrain-hindbrain boundary development [genetic interaction: PMID 23990796]
- rarab acts causally upstream of or within liver development [mutant phenotype: PMID 22982668]
- rarab acts causally upstream of or within heart development [mutant phenotype: PMID 23990796]
- rarab acts causally upstream of or within pectoral fin development [mutant phenotype: PMID 21787766]